Organism: Homo sapiens
Assembly: Heterotetramer

Components:
- IL12B processed chain (Interleukin-12 subunit beta, UniProt P29460-PRO_0000010930), 1 copy
- IL12RB1 processed chain (Interleukin-12 receptor subunit beta-1, UniProt P42701-PRO_0000010917), 1 copy
- IL23R processed chain (Interleukin-23 receptor, UniProt Q5VWK5-PRO_0000268662), 1 copy
- IL23A processed chain (Interleukin-23 subunit alpha, UniProt Q9NPF7-PRO_0000259488), 1 copy

Disease: Rheumatoid arthritis [EFO:0000685]: a rheumatologic autoimmune disease characterized especially by pain, stiffness, inflammation, swelling, and sometimes destruction of joints. Usually chronic, primarily of the joints, marked by inflammatory changes in the synovial membranes and articular structures, widespread fibrinoid degeneration of the collagen fibers in mesenchymal tissues, and by atrophy and rarefaction of bony structures.; Mendelian susceptibility to mycobacterial diseases due to complete IL12B deficiency (MSMD) [MONDO:0013954]: autosomal recessive disorder due to complete interleukin-12 subunit beta (IL12B) deficiency is a genetic variant of MSMD characterized by mild bacillus Calmette-Guerin (BCG) infections and recurrent Salmonella infections. Presents in early childhood. BCG is the most common infection encountered, usually after receiving the vaccination. Non-typhoidal Salmonella infections are also seen in half of all cases. Other infections have been reported, including chronic mucocutaneous candidiasis (CMC), nocardiosis, and klebsiellosis. Incomplete clinical penetrance observed in this immunodeficiency.; Psoriasis [EFO:0000676]: a common genetically determined, chronic, inflammatory skin disease characterized by rounded erythematous, dry, scaling patches. The lesions have a predilection for nails, scalp, genitalia, extensor surfaces, and the lumbosacral region. Accelerated epidermopoiesis is considered to be the fundamental pathologic feature in psoriasis.; Atherosclerosis [EFO:0003914]: a thickening and loss of elasticity of the walls of arteries that occurs with formation of Atherosclerotic plaques within the arterial intima.; Tuberculosis (TB) [MONDO:0018076]: a contagious-infectious disease caused mainly by Mycobacterium tuberculosis that in most individuals is usually asymptomatic but that in at risk individuals (e.g. with diabetes or with HIV infection) can cause weakness, fever, weight loss, night sweat, and respiratory anomalies such as chronic cough, chest pain, hemoptysis or respiratory insufficiency.; Leptospirosis [EFO:0007344]: a primary bacterial infectious disease that involves systemic infection, caused by Leptospira, which is transmitted by contact with water, food, or soil containing urine from the infected animals. The infection has symptoms such as jaundice, chills, fever, muscle pain and hepatomegaly.; Malaria [EFO:0001068]: a protozoan infection caused by the genus Plasmodium. There are four species of Plasmodium that can infect humans: Plasmodium falciparum, vivax, ovale, and malariae. It is transmitted to humans by infected mosquitoes. Signs and symptoms include paroxysmal high fever, sweating, chills, and anemia.; Childhood onset asthma [MONDO:0005405]: a bronchial disease that is characterized by chronic inflammation and narrowing of the airways, which is caused by a combination of environmental and genetic factors resulting in recurring periods of wheezing (a whistling sound while breathing), chest tightness, shortness of breath, mucus production and coughing. The symptoms appear due to a variety of triggers such as allergens, irritants, respiratory infections, weather changes, excercise, stress, reflux disease, medications, foods and emotional anxiety.; Atopic eczema [EFO:0000274]: a chronic inflammatory genetically determined disease of the skin marked by increased ability to form reagin (IgE), with increased susceptibility to allergic rhinitis and asthma, and hereditary disposition to a lowered threshold for pruritus. It is manifested by lichenification, excoriation, and crusting, mainly on the flexural surfaces of the elbow and knee. In infants it is known as infantile eczema.; Hidradenitis suppurativa [EFO:1000710]: a common (though rarely diagnosed), chronic skin disease characterized by clusters of abscesses or subcutaneous boil-like "infections" (often times free of actual bacteria) that most commonly affects apocrine sweat gland bearing areas, such as the underarms, under the breasts, inner thighs, groin and buttocks.; Crohn's disease [EFO:0000384]: a chronic transmural inflammation that may involve any part of the digestive tract from mouth to anus, mostly found in the ileum, the cecum, and the colon. In Crohn disease, the inflammation, extending through the intestinal wall from the mucosa to the serosa, is characteristically asymmetric and segmental. Epithelioid granulomas may be seen in some patients.; Spondyloarthropathy [EFO:0000706]: a heterogeneous group of arthritic diseases sharing clinical and radiologic features. They are associated with the HLA-B27 antigen and some with a triggering infection. Most involve the axial joints in the spine, particularly the sacroiliac joint, but can also involve asymmetric peripheral joints. Subsets include ankylosing spondylitis; reactive arthritis; psoratic arthritis; and others.; Systemic lupus erythematosus [MONDO:0007915]: a chronic, relapsing, inflammatory, and often febrile multisystemic disorder of connective tissue, characterized principally by involvement of the skin, joints, kidneys, and serosal membranes. It is of unknown etiology, but is thought to represent a failure of the regulatory mechanisms of the autoimmune system. The disease is marked by a wide range of system dysfunctions, an elevated erythrocyte sedimentation rate, and the formation of LE cells in the blood or bone marrow.; Multiple sclerosis [MONDO:0005301]: an autoimmune disorder mainly affecting young adults and characterized by destruction of myelin in the central nervous system. Pathologic findings include multiple sharply demarcated areas of demyelination throughout the white matter of the central nervous system. Clinical manifestations include visual loss, extra-ocular movement disorders, paresthesias, loss of sensation, weakness, dysarthria, spasticity, ataxia, and bladder dysfunction. The usual pattern is one of recurrent attacks followed by partial recovery but acute fulminating and chronic progressive forms also occur.
Reactome: R-HSA-447186
PDB structures: 3D87, 5MJ4, 3DUH, 3QWR, 8OE4
Evidence: physical interaction evidence used in manual assertion (ECO:0000353); emdb:EMD-16824
References: PMID 25516297, PMID 19088061, PMID 11114383, PMID 16482511, PMID 7638186, PMID 7722452, PMID 12023369

Complex: Interleukin-23 receptor-ligand complex
Complex Portal accession: CPX-383
Also called: IL23-receptor complex; IL-23-receptor complex

Receptor complex that activates and stimulates proliferation of a wide range of lymphocytes, in particular memory T cells and Th17 cells. The IL23 ligand complex (CPX-3290) binds the receptors chains IL12RB1 and IL23R which are associated with the kinases TYK2 and JAK2, respectively. Transphosphorylation of IL23R and the JAK-family kinases initiates the JAK-STAT signaling cascade via phosphorylation and heterodimerisation of STAT3 and STAT4 (P40763/Q14765). This ultimately leads to the activation of transcription of interferon-gamma or Interleukin-17. Associated with the pathogenesis of autoimmune inflammations, including rheumatoid and Lyme arthritis, multiple sclerosis, psoriasis, and inflammatory bowel disease as well as mycobacterial diseases of varying severity, primarily bacillus Calmette-Guerin and Salmonella infections.

Properties: Receptor subunits probably only bind each other once interleukin-12 dimer binds receptor subunits.

Gene Ontology: plasma membrane (GO:0005886); positive regulation of interleukin-17 production (GO:0032740); positive regulation of interferon-gamma production (GO:0032729); interleukin-23 receptor activity (GO:0042020); positive regulation of NK T cell proliferation (GO:0051142); immune response (GO:0006955); positive regulation of T cell proliferation (GO:0042102); positive regulation of T-helper 17 type immune response (GO:2000318); positive regulation of JAK-STAT cascade (GO:0046427); interleukin-23 receptor complex (GO:0072536)